Relations of Homo sapiens DSC3 in Comparative Toxicogenomics Database, through Pathway Commons
This database curates links between chemicals and genes. Its gene-to-gene pairs are inferred by rule, often only because both genes are linked to the same chemical, so the cited papers may not show a direct effect.

DSC3 has its expression controlled by NOG [PMID 27188386]; TGFB1 [PMID 30165855].
DSC3 is affected by 17beta-estradiol [PMID 30165855]; 2,3,7,8-tetrachlorodibenzodioxine [PMID 23152189]; 5-aza-2'-deoxycytidine [PMID 16799634]; Arsenic [PMID 25304211]; N(alpha)-methyl-L-tryptophan [PMID 22595364, 31054353]; S-(1,2-dichlorovinyl)-L-cysteine [PMID 35811015]; aflatoxin B1 [PMID 21641981]; aristolochic acid A [PMID 33212167]; benzo[a]pyrene [PMID 20106945, 21632981, 22316170, 27901495, 31255691, 32717239]; benzo[e]pyrene [PMID 30157460]; bisphenol A [PMID 20678512, 22576693, 25181051]; butan-1-ol [PMID 29432896]; butanal [PMID 26079696]; calcitriol [PMID 26485663]; chromium atom [PMID 21437242]; cisplatin [PMID 27392435]; cytarabine [PMID 21198554]; dibenzo[a,l]pyrene [PMID 31255691]; dorsomorphin [PMID 27188386]; fonofos [PMID 22847954]; mercury dibromide [PMID 26272509, 27188386]; methapyrilene [PMID 30157460]; methylmercury chloride [PMID 28001369]; parathion [PMID 22847954]; potassium chromate [PMID 22714537].
DSC3 is affected by rotenone [PMID 29955902]; sodium arsenite [PMID 22714537]; terbufos [PMID 22847954]; tert-butyl hydroperoxide [PMID 15336504]; trichostatin A [PMID 24935251]; triclosan [PMID 30510588]; valproic acid [PMID 23179753, 24383497, 26272509, 27188386, 28001369].